Pathway figure: CUT Domain Proteins in DNA Repair and Cancer
Paper: CUT Domain Proteins in DNA Repair and Cancer. Zubaidah M. Ramdzan, et al. Cancers (Basel). 2021 Jun;13(12):2953. PMC8231510, F3
Candidate Homo sapiens genes, from OCR of the figure and alias matching: NEIL2, POLB, LIG3, MPG, LIG1

Caption: Biochemical activities of CUT domains in base excision repair. Diagrammatic representation of the steps involved in base excision repair, showing the enzymatic reactions that were found to be stimulated by CUT domains: substrate binding by OGG1, the glycosylase and AP-lyase activities of OGG1, the 5′-incision by APE1, and the polymerase and strand-displacement activities of DNA pol β. Base excision repair (BER) is initiated by a DNA glycosylase that is specific for the particular type of altered base []. DNA glycosylases for oxidized bases (OGG1, NTHL1, NEIL1, and NEIL2) carry out two enzymatic reactions: the glycosylase activity removes the oxidized base, while the AP-lyase activity introduces a single-strand break with a 3′-phospho-α,β-unsaturated aldehyde (3′-PUA) in the case of OGG1. This 3′-PUA is converted to a 3′-OH by the 3′-phosphodiesterase activity of APE1. UDG and MPG are monofunctional and only carry out the glycosylase activity, following which APE1 produces a single-strand incision with a 5′-deoxyribose phosphate (5′-dRP). This 5′-dRP is converted into a 5′-phosphate through the dRP-lyase activity of Pol β, which also introduces a single nucleotide in short-patch repair. It is not clear whether Pol β dRP-lyase activity or polymerase activity takes place first. When the 5′dRP is not removed, the pathway switches to long-patch repair, whereby a stretch of 2–13 nucleotides is synthesized by Pol β or Pol δ/ε aided by PCNA and RFC (not shown here). Not shown in this diagram is the XRCC1 scaffolding protein which interacts with Pol β and Lig3.
